Organism: Homo sapiens
Modification: phosphorylation

Substrates and sites (the sources may list a subunit or partner of the modifying enzyme):
- GSK3B: Ser9 [REACH, SIGNOR, Sparser; PMID 23504389]
- [this protein]: Ser1070 [HPRD, KEA, PhosphoSite, SIGNOR, phosphoELM; PMID 12502714]

Enzyme: PIK3CB
Protein name: Phosphatidylinositol 4,5-bisphosphate 3-kinase catalytic subunit beta isoform